Organism: Escherichia coli K-12 MG1655
Source: Gene Ontology annotations (EcoCyc)

Activated targets (1):
- P00581: target of DNA polymerase processivity factor activity, direct assay, during or as part of DNA-templated DNA replication, PMID 30265524

Protein: TrxA
Regulator gene: RED-THIOREDOXIN-MONOMER
